Transcription factor: HAX1 (HCLS1 associated protein X-1)
Species: Homo sapiens
Database: OmniPath curated transcription factor targets

Targets, with the resources that list them (1):
- ATP2A2 (ATPase sarcoplasmic/endoplasmic reticulum Ca2+ transporting 2): TRRUST; PMID 18971376
